MNXR146526: Thioredoxin-disulfide reductase, chloroplast

Reaction: NADP(+) (MNXM5) + Thioredoxin (MNXM741334) = thioredoxin disulfide (MNXM729076) + NADPH (MNXM738702)
Not balanced or not checked.
Compounds:
- NADP(+) (MNXM5; chebi:58349), C21H25N7O17P3, charge -3, SMILES NC(=O)C1=CC=C[N+]([C@@H]2O[C@H](COP(=O)([O-])OP(=O)([O-])OC[C@H]3O[C@@H](N4C=NC5=C4N=CN=C5N)[C@H](OP(=O)([O-])[O-])[C@@H]3O)[C@@H](O)[C@H]2O)=C1
- Thioredoxin (MNXM741334; keggC:C00342), C10H14N4O4S2*4, charge 0, SMILES [*]N[C@@H](CS)C(=O)N[C@@H]([*])C(=O)N[C@@H]([*])C(=O)N[C@@H](CS)C([*])=O
- thioredoxin disulfide (MNXM729076; chebi:18191), C6H8N2O2S2*4, charge 0, SMILES [*]N[C@@H](CSSC[C@H](N[*])C([*])=O)C([*])=O
- NADPH (MNXM738702; chebi:57783), C21H26N7O17P3, charge -4, SMILES NC(=O)C1=CN([C@@H]2O[C@H](COP(=O)([O-])OP(=O)([O-])OC[C@H]3O[C@@H](N4C=NC5=C4N=CN=C5N)[C@H](OP(=O)([O-])[O-])[C@@H]3O)[C@@H](O)[C@H]2O)C=CC1
EC numbers: 1.6.4.5 (Transferred entry: 1.8.1.9); 1.8.1.9 (thioredoxin-disulfide reductase (NADPH))

The same reaction in each source database:
- BiGG TDSRh (Thioredoxin-disulfide reductase, chloroplast): Nicotinamide adenine dinucleotide phosphate + Reduced thioredoxin = H+ + Nicotinamide adenine dinucleotide phosphate - reduced + Oxidized thioredoxin
- BiGG TRDR (Thioredoxin reductase (NADPH)): Nicotinamide adenine dinucleotide phosphate + Reduced thioredoxin = H+ + Nicotinamide adenine dinucleotide phosphate - reduced + Oxidized thioredoxin
- BiGG TRDRm (Thioredoxin reductase NADPH): Nicotinamide adenine dinucleotide phosphate + Reduced thioredoxin = H+ + Nicotinamide adenine dinucleotide phosphate - reduced + Oxidized thioredoxin
